NrtR regulon
Chloroflexus aggregans DSM 9485, RegPrecise 3

Biological process: NAD biosynthesis
Effector: Adenosine diphosphate ribose
Regulator family: NrtR
Regulator locus tag: Cagg_0305
Regulog: NrtR - Chloroflexia
Regulator type: Transcription factor
Regulation mode: repressor
Size: 6 genes in 4 operons
Method: comparative genomics reconstruction; positions are relative to the first gene's start codon

Regulated operons:
- pncB. Site: AAAGTGTAATAATTACACTAT at -34 (score 6.1). Genes: pncB (Cagg_0100): Nicotinate phosphoribosyltransferase (EC 2.4.2.11).
- nadA-nadB-nadC. Sites: TTAGTGACCTCTTGACAATAT at -90 (score 5.2); AAAGTGTAACAATAACACTAA at -35 (score 6.3). Genes: nadA (Cagg_1772): Quinolinate synthetase (EC 4.1.99.-); nadB (Cagg_1773): L-aspartate oxidase (EC 1.4.3.16); nadC (Cagg_1774): Quinolinate phosphoribosyltransferase (EC 2.4.2.19).
- pncA. Site: ATAGTGTCAGTTTTACACTAC at -37 (score 5.7). Genes: pncA (Cagg_0030): Nicotinamidase (EC 3.5.1.19).
- nrtR. Site: TTAGTGTATTACTAACACTAA at -47 (score 6). Genes: nrtR (Cagg_0305): Nudix-related transcriptional regulator NrtR.
